# CHEBI:166824+CHEBI:53000+HLA-DMA+HLA-DRB1
Organism: Homo sapiens
Identifier: complex of CHEBI:166824_CHEBI:53000_P01911_P28067

Regulation collected from pathway and interaction resources:
1. LAG3 (Lymphocyte activation gene 3 protein) inhibits CHEBI:166824+CHEBI:53000+HLA-DMA+HLA-DRB1 [SIGNOR; PMID 35413245]